C1b-C1b:O7a+*-*+S2a:C1b-C1b
KEGG reaction class RC02866 (atom-type changes at the reaction centre, the different atoms and the matched atoms)

## Substrate-product pairs
* Cystathionine / O-Succinyl-L-homoserine
* O-Acetyl-L-homoserine / L-Cystathionine
* O-Succinyl-L-homoserine / L-Cystathionine

## Reactions
* Cystathionine + Succinate <=> O-Succinyl-L-homoserine + L-Cysteine (R02508)
* O-Acetyl-L-homoserine + L-Cysteine <=> L-Cystathionine + Acetate (R03217)
* O-Succinyl-L-homoserine + L-Cysteine <=> L-Cystathionine + Succinate (R03260)

## Pathways
* Cysteine and methionine metabolism (rn00270)
* Metabolic pathways (rn01100)
* Biosynthesis of secondary metabolites (rn01110)
* Biosynthesis of amino acids (rn01230)

## Orthologs
* cystathionine gamma-synthase [EC:2.5.1.48] (K01739)
